FKBP4: innate immunity interactions
Curated in InnateDB. Organism: Homo sapiens.

- Complex of 7 interactors (physical association). anti tag coimmunoprecipitation, epithelial cell, embryonic kidney cell line, PMID 21903422
- Complex of 9 interactors (physical association). anti tag coimmunoprecipitation, epithelial cell, embryonic kidney cell line, PMID 21903422
- FKBP4 interacts with IRF4 (physical association). two hybrid, PMID 10714679; anti tag coimmunoprecipitation, fibroblast, kidney, PMID 10714679; anti bait coimmunoprecipitation, T cell, leukemia cell line, PMID 10714679; affinity chromatography technology, PMID 10714679